MNXR172721: L-iditol 2-dehydrogenase

Reaction: NADH (MNXM10) + 1-(4-Hydroxyphenyl)-2-aminoethanone (MNXM1100127) = (R)-octopamine (MNXM3679) + NAD(+) (MNXM8)
Not balanced or not checked.
Compounds:
- NADH (MNXM10; chebi:57945), C21H27N7O14P2, charge -2, SMILES NC(=O)C1=CN([C@@H]2O[C@H](COP(=O)([O-])OP(=O)([O-])OC[C@H]3O[C@@H](N4C=NC5=C4N=CN=C5N)[C@H](O)[C@@H]3O)[C@@H](O)[C@H]2O)C=CC1
- 1-(4-Hydroxyphenyl)-2-aminoethanone (MNXM1100127; sabiorkM:30862)
- (R)-octopamine (MNXM3679; chebi:141486), C8H12NO2, charge 1, SMILES [NH3+]C[C@H](O)C1=CC=C(O)C=C1
- NAD(+) (MNXM8; chebi:57540), C21H26N7O14P2, charge -1, SMILES NC(=O)C1=CC=C[N+]([C@@H]2O[C@H](COP(=O)([O-])OP(=O)([O-])OC[C@H]3O[C@@H](N4C=NC5=C4N=CN=C5N)[C@H](O)[C@@H]3O)[C@@H](O)[C@H]2O)=C1
EC numbers: 1.1.1.14 (L-iditol 2-dehydrogenase)

The same reaction in each source database:
- SABIO-RK 14914: NAD+ + 1-(4-Hydroxyphenyl)-2-aminoethanol = NADH + H+ + 1-(4-Hydroxyphenyl)-2-aminoethanone
